# P4HA3
Organism: Homo sapiens
Identifier: Q7Z4N8
Protein name: Prolyl 4-hydroxylase subunit alpha-3

Regulation collected from pathway and interaction resources:
- AR (Androgen receptor) regulates transcription of P4HA3 [HTRIdb; PMID 20610535]
- FOXP3 (Forkhead box protein P3) regulates transcription of P4HA3 [HTRIdb; PMID 20554955]
- Binding partners, no direction known: HGS [HuRI, IntAct; PMID 25416956, 32296183]; MAGEA2 [HuRI, IntAct; PMID 31515488, 32296183]; NUTM1 [HuRI, IntAct; PMID 25416956, 31515488]; P4HB [HINT, HPRD; PMID 14500733, 33961781, 12874193]; ZBTB7B [HINT, HuRI; PMID 33961781]; ZC3H12A [HuRI, IntAct; PMID 25416956, 32296183]

Intercellular roles and location: intracellular